AMP biosynthesis via salvage pathway in Clostridium perfringens (strain SM101 / Type A)

Class: Purine metabolism

Sub-pathway: AMP from ADP
Step 1 of 1: Adenylate kinase, gene adk (CPR_2378), UniProt Q0SQG5, EC 2.7.4.3
  AMP + ATP = 2 ADP [RHEA:12973]
  Location: Cytoplasm
  Function: Catalyzes the reversible transfer of the terminal phosphate group between ATP and AMP. Plays an important role in cellular energy homeostasis and in adenine nucleotide metabolism.
  Evidence for the pathway: by sequence model

Sub-pathway: AMP from adenine
Step 1 of 1: Adenine phosphoribosyltransferase, gene apt (CPR_1905), UniProt Q0SRP2, EC 2.4.2.7
  AMP + diphosphate = 5-phospho-alpha-D-ribose 1-diphosphate + adenine [RHEA:16609]
  Location: Cytoplasm
  Function: Catalyzes a salvage reaction resulting in the formation of AMP, that is energically less costly than de novo synthesis.
  Evidence for the pathway: by sequence model
